MNXR173980: HAO (ambiguous

Reaction: 2 a reduced two electron carrier + N2 = hydrazine + 2 Acceptor
Not balanced or not checked.
Compounds:
- a reduced two electron carrier (MNXM36; metacycM:Donor-H2), H4*, charge 0, SMILES [H][*]([H])([H])[H]
- N2 (MNXM51036; chebi:17997), N2, charge 0, SMILES N#N
- hydrazine (MNXM728383; chebi:15571), H4N2, charge 0, SMILES [H]N([H])N([H])[H]
- Acceptor (MNXM8975; keggC:C00028)
EC numbers: 1.7.99.8 (Transferred entry: 1.7.2.8)

The same reaction in each source database:
- ModelSEED rxn17267 (HAO (ambiguous; 1.7.99.8-RXN.c; cf. EC 1.7.3.4 hydroxylamine oxidase); hydrazine oxidoreductase; hydrazine:acceptor oxidoreductase): Hydrazine + 2 Acceptor = N2 + 2 Donor-H2
